Ortholog: phospholipid transport system transporter-binding protein
KEGG ortholog K07122
Symbol: mlaB

Pathways
* ABC transporters (map02010)

Functional classification
* KEGG Orthology (KO) > Brite Hierarchies > Protein families: signaling and cellular processes > Transporters
* Transporters > ABC transporters, prokaryotic type > Saccharide, polyol, and lipid transporters > Phospholipid transporter

Genes in model organisms
* Escherichia coli K-12 MG1655: mlaB
* Pseudomonas aeruginosa PAO1: PA4452

Cross-references
* COG: COG3113
* TC: 3.A.1.27.3

References
* Malinverni JC and Silhavy TJ. An ABC transport system that maintains lipid asymmetry in the gram-negative outer membrane. Proc Natl Acad Sci U S A 106:8009-14 (2009) doi:10.1073/pnas.0903229106
* Thong S et al. Defining key roles for auxiliary proteins in an ABC transporter that maintains bacterial outer membrane lipid asymmetry. Elife 5:e19042 (2016) doi:10.7554/eLife.19042
